sprouting angiogenesis enabled by hmga2 and igfbp2a (D.rerio)
Organism: Danio rerio
Type: Gene Ontology causal activity model
Gene products: hmga2, igfbp2b

Activities:
1. activity of hmga2 [PMID 34547256]
   is causally upstream of or within sprouting angiogenesis [PMID 34547256]
2. activity of igfbp2b [PMID 34547256]
   is causally upstream of or within sprouting angiogenesis [PMID 34547256]
Other statements:
- hmga2
- igfbp2b
- molecular_function
- sprouting angiogenesis